L-histidine degradation into L-glutamate in Maricaulis maris (strain MCS10) (Caulobacter maris)

Class: Amino-acid degradation

Sub-pathway: N-formimidoyl-L-glutamate from L-histidine
Step 1 of 3: Histidine ammonia-lyase, gene hutH (Mmar10_1603), UniProt Q0AP92, EC 4.3.1.3
  L-histidine = trans-urocanate + NH4(+) [RHEA:21232]
  Location: Cytoplasm
  Evidence for the pathway: by sequence model
Step 2 of 3: Urocanate hydratase, gene hutU (Mmar10_1601), UniProt Q0AP94, EC 4.2.1.49
  4-imidazolone-5-propanoate = trans-urocanate + H2O [RHEA:13101]
  Cofactors: NAD(+)
  Location: Cytoplasm
  Evidence for the pathway: by sequence model
Step 3 of 3: Imidazolonepropionase, gene hutI (Mmar10_1604), UniProt Q0AP91, EC 3.5.2.7
  4-imidazolone-5-propanoate + H2O = N-formimidoyl-L-glutamate [RHEA:23660]
  Cofactors: Zn(2+), Fe(3+)
  Location: Cytoplasm
  Evidence for the pathway: by sequence model
